A KEGG ortholog group

Reactions catalysed:
- 5-Methyltetrahydrofolate + NADP+ <=> 5,10-Methylenetetrahydrofolate + NADPH + H+ (R01224)

Pathways:
- One carbon pool by folate (map00670)
- Metabolic pathways (map01100)
- Microbial metabolism in diverse environments (map01120)
- Antifolate resistance (map01523)
- Folate transport and metabolism (map04981)

Diseases:
- Homocystinuria (H00183)
- Neural tube defects, folate-sensitive (H00262)
- Schizophrenia (H01649)

Functional classification:
- Enzymes > 1. Oxidoreductases > 1.5  Acting on the CH-NH group of donors > 1.5.1  With NAD+ or NADP+ as acceptor > 1.5.1.53  this ortholog

The ortholog described above: methylenetetrahydrofolate reductase (NADPH)
KEGG ortholog K25004
Symbol: MTHFR
EC: 1.5.1.53

Genes in model organisms:
- Homo sapiens (human): MTHFR
- Mus musculus (house mouse): Mthfr
- Drosophila melanogaster (fruit fly): CG7560
- Caenorhabditis elegans (nematode): mthf-1
- Saccharomyces cerevisiae (budding yeast): MET13, MET12
- Rattus norvegicus (rat): Mthfr
- Danio rerio (zebrafish): mthfr
- Schizosaccharomyces pombe (fission yeast): met9, met11

Cross-references:
- COG: COG0685
- GO: 0106313

References:
- Goyette P et al. Human methylenetetrahydrofolate reductase: isolation of cDNA, mapping and mutation identification. Nat Genet 7:195-200 (1994) PMID:7920641
- Froese DS et al. Structural basis for the regulation of human 5,10-methylenetetrahydrofolate reductase by phosphorylation and S-adenosylmethionine inhibition. Nat Commun 9:2261 (2018) doi:10.1038/s41467-018-04735-2
